# 5-Androstenediol
Organism: Homo sapiens

Receptors in cell-cell communication lists:
1. AR (Androgen receptor): listed by MetaLinksDB; metabolite binding; score 748
2. ESR1 (Estrogen receptor): listed by MetaLinksDB; metabolite binding; score 687; score 688
3. ESR2 (Estrogen receptor beta): listed by MetaLinksDB; metabolite binding; score 752; score 756